O,O-dimethyl phosphorothionate
Mus musculus, Comparative Toxicogenomics Database, MeSH C040340

O,O-dimethyl phosphorothionate results in increased activity of protein:
- Cdc42, Rac1 (PMID 37270087)

Effects on cell and tissue processes:
- O,O-dimethyl phosphorothionate results in increased positive regulation of cell migration, in Macrophages, Cell Line (PMID 37270087)
